flhO to flhP operon
Bacillus subtilis 168, SubtiWiki

Genes in order:
1. flhO (BSU_36400): flagellar basal-body rod protein
2. flhP (BSU_36390): flagellar hook-basal body rod protein

Sigma factor: sigD
